ZNF569 (Homo sapiens): relations recorded in Comparative Toxicogenomics Database
Pathway Commons computed the links between genes from records about chemicals. Many just mean that two genes share a chemical or a treatment in the cited papers.

ZNF569 has its expression controlled by NOG [PMID 27188386]; TGFB1 [PMID 30165855].
ZNF569 is affected by 17beta-estradiol [PMID 30165855]; 4,4'-sulfonyldiphenol [PMID 31601247]; acrolein [PMID 32699268, 32845096]; alpha-pinene [PMID 32699268]; avobenzone [PMID 31016361]; benzo[a]pyrene [PMID 27901495]; bisphenol A [PMID 31601247]; dorsomorphin [PMID 27188386]; ethyl methanesulfonate [PMID 23649840]; formaldehyde [PMID 20655997]; fulvestrant [PMID 31601247]; methyl methanesulfonate [PMID 23649840]; methylmercury chloride [PMID 28001369]; ozone [PMID 32699268, 32845096]; perfluorooctane-1-sulfonic acid [PMID 27153767]; permethrin [PMID 37047231]; phenylmercury acetate [PMID 26272509, 27188386]; sodium arsenite [PMID 34032870]; trichostatin A [PMID 26272509, 27188386]; urethane [PMID 28818685]; valproic acid [PMID 23179753, 24383497, 27188386, 28001369, 29154799]; volatile organic compound [PMID 32699268].